CD72: pathway-derived functional interactions
Reactome functional interaction network. Organism: Homo sapiens.

CD72 is functionally linked, without direction, to [same complex, shared input] BLNK, BTK, CD79A, CD79B, LYN, PLCG2, PTPN6, SEMA4D, SYK.